Text mining of the figure suggests these Homo sapiens genes: IGF1, IRS1, SMAD2, SMAD3, MTOR, ENDOG, BAX, C2

Caption: Schematic diagram of signalling pathways involved in skeletal muscle remodelling and atrophy following disuse. (A) Skeletal muscle disuse is associated with a decrease in protein synthesis involving the deactivation of the PI3K/Akt/mTOR pathway. (B) Different proteolytic systems are also involved and operate to degrade cellular proteins, but their relative contribution and importance differ significantly. (B1) Lysosomal system. (B2) Cytosolic non-lysosomal calpain system. (B3) Ubiquitin-proteasome system. The latter of which appears to catalyse the majority of protein breakdown. On the left, the Akt/FOXO transcriptional control pathway is shown leading to the induction of atrogenes (ubiquitin ligases). On the right, a specific NF-κB pathway is activated during disuse atrophy. (C) Apoptotic pathways are also shown as they represent additional events controlling muscle atrophy. (C1) and (C2) highlight apoptosis induced in a caspase-dependent versus caspase-independent manner, respectively. (D) Myostatin pathway. Myostatin, growth differentiation factor-8 (GDF8), a member of the TGF-β, is a negative regulator of muscle mass acting via Smad transcription factors. See text in first section for details.
Paper: Molecular events and signalling pathways involved in skeletal muscle disuse-induced atrophy and the impact of countermeasures. Angèle Chopard, et al. J Cell Mol Med. 2009 Sep;13(9b):3032-3050. PMC4516463, Figure 1
Pathway figure: Signalling pathways involved in skeletal muscle remodelling and atrophy following disuse
